Organism: Homo sapiens
Category: Drug Metabolism

Steps
1. Transport: Lidocaine [Endoplasmic Reticulum Membrane] => Lidocaine [Extracellular Space]
2. Oxygen + Lidocaine + NADPH + Hydrogen Ion => Water + 3-Hydroxylidocaine + NADP; enzyme: Cytochrome P450 3A4 (CYP3A4), Cytochrome P450 1A2 (CYP1A2); EC 1.14.14.1; in Endoplasmic Reticulum Membrane
3. 3-Hydroxylidocaine => 3-Hydroxymonoethylglycinexylidide
4. NADH + Oxygen + Lidocaine => Water + Monoethylglycinexylidide + Formaldehyde + NAD; enzyme: Cytochrome P450 1A2 (CYP1A2), Cytochrome P450 3A4 (CYP3A4); EC 1.14.14.1; in Endoplasmic Reticulum Membrane
5. Monoethylglycinexylidide => Glycinexylidide
6. Glycinexylidide => 2,6-Dimethylaniline
7. 2,6-Dimethylaniline => 2-Amino-3-methylbenzoate
8. 2,6-Dimethylaniline => 4-Hydroxy-2,6-dimethylaniline
9. Monoethylglycinexylidide => 3-Hydroxymonoethylglycinexylidide
10. Monoethylglycinexylidide => 2,6-Dimethylaniline
11. Lidocaine => 2,6-Dimethylaniline

Regulation
Inhibition (-): Sodium channel (SCN1B, SCN10A) [Cell Membrane]; Lidocaine; Lidocaine inhibition of sodium channel

Linked pathways
Lidocaine inhibition of sodium channel

Proteins
Cytochrome P450 1A2 (CYP1A2, P05177); Cytochrome P450 3A4 (CYP3A4, P08684); Sodium channel subunit beta-1 (SCN1B, Q07699); Sodium channel protein type 10 subunit alpha (SCN10A, Q9Y5Y9)

Metabolites
2,6-Dimethylaniline; 2-Amino-3-methylbenzoate; 3-Hydroxylidocaine; 3-Hydroxymonoethylglycinexylidide; 4-Hydroxy-2,6-dimethylaniline; Formaldehyde; Glycinexylidide; Hydrogen Ion; Lidocaine; Monoethylglycinexylidide; NAD; NADH; NADP; NADPH; Oxygen; Water

Description
Lidocaine exerts its local anaesthetic effect by blocking voltage-gated sodium channels in peripheral neurons. Lidocaine diffuses across the neuronal plasma membrane in its uncharged base form. Once inside the cytoplasm, it is protonated and this protonated form enters and blocks the pore of the voltage-gated sodium channel from the cytoplasmic side. For this to happen, the sodium channel must first become active so that so that gating mechanism is in the open state. Therefore lidocaine preferentially inhibits neurons that are actively firing.

References
PMID 19465198, PMID 8646465, PMID 2575218, PMID 3755823, PMID 3462722, PMID 11181494, PMID 3460094, PMID 3267210, PMID 9839820, PMID 16641997, PMID 21248752, PMID 7851891, PMID 19710327, PMID 29992740

Pathway: Lidocaine (Local Anaesthetic) Metabolism Pathway (SMP0000620, PW000596)